# PHLPP1
Organism: Homo sapiens
Modification: phosphorylation
Protein name: PH domain leucine-rich repeat-containing protein phosphatase 1

Substrates and sites (the sources may list a subunit or partner of the modifying enzyme):
1. AKT1: Ser473 [KEA, REACH, Reactome, SIGNOR; PMID 15899889, 15808505, 19261608, 20576936]
2. AKT2: Ser474 [KEA, REACH, Reactome, SIGNOR; PMID 11507039, 19261608, 20576936]
3. AKT3: Ser472 [KEA, Reactome, SIGNOR; PMID 9512493, 19261608]
4. PRKCA: Ser657 [SIGNOR; PMID 18162466]
5. PRKCB: Ser661 [SIGNOR; PMID 18162466]
6. RAF1: Ser338 [SIGNOR; PMID 24530606]
7. RPS6KB1: Thr390 [SIGNOR; PMID 21986499]
8. STK4: Thr387 [SIGNOR; PMID 20513427]